Uncharacterized fimbrial-like protein YadL (yadL, b0137, UniProt P37017)

Organism: Escherichia coli K-12 MG1655
General function: cell adhesion
Specific function: Part of the yadCKLM-htrE-yadVN fimbrial operon. Could contribute to adhesion to various surfaces in specific environmental niches.

Gene Ontology
Function: cell adhesion; pilus